Reaction: H2O + NG,NG-Dimethyl-L-arginine <-> L-Citrulline + Dimethylamine (SABIO-RK)

Bos taurus: dimethylargininase (EC 3.5.3.18), DDAH1 (P56965). Source: Characterization of dimethylargininase from bovine brain: evidence for a zinc binding site (PMID 9537995).
  - H2O + NG,NG-Dimethyl-L-arginine => Dimethylamine + L-Citrulline; tissue brain; rate law Michaelis-Menten; pH 6.2, 37 °C; concentration(unknown compound) 5e-07 to 1.5e-06 M, Km(NG,NG-Dimethyl-L-arginine) 0.0016 ± 0.0003 M, concentration(NG,NG-Dimethyl-L-arginine) 0 to 0.005 M, kcat/Km(NG,NG-Dimethyl-L-arginine) 210 ± 50 M^-1 s^-1, Vmax 1.1e-05 ± 1.667e-06 mol s^-1 g^-1, kcat 0.34 ± 0.06 s^-1
  - H2O + NG,NG-Dimethyl-L-arginine => L-Citrulline + Dimethylamine; tissue brain; rate law Michaelis-Menten; pH 6.2, 37 °C; concentration(NG,NG-Dimethyl-L-arginine) 0 to 0.005 M, kcat 0.101 ± 0.013 s^-1, Vmax 3.167e-06 ± 3.333e-07 mol s^-1 g^-1, concentration(unknown compound) 5e-07 to 1.5e-06 M, Km(NG,NG-Dimethyl-L-arginine) 0.00081 ± 0.00012 M, kcat/Km(NG,NG-Dimethyl-L-arginine) 120 ± 20 M^-1 s^-1
  - NG,NG-Dimethyl-L-arginine + H2O => L-Citrulline + Dimethylamine; tissue brain; inhibited by Zn2+; rate law Competitive inhibition; pH 6.2, 37 °C; concentration(unknown compound) 5e-07 to 1.5e-06 M, Ki(Zn2+) 2e-06 ± 8e-07 M, concentration(Zn2+) 0 to 2e-05 M, concentration(NG,NG-Dimethyl-L-arginine) 0.005 M
Rattus norvegicus: dimethylargininase (EC 3.5.3.18), Ddah1 (O08557). Source: GC-MS assay for hepatic DDAH activity in diabetic and non-diabetic rats by measuring dimethylamine (DMA) formed from asymmetric dimethylarginine (ADMA): evaluation of the importance of S-nitrosothiols as inhibitors of DDAH activity in vitro and in vivo in humans (PMID 17825631).
  - H2O + NG,NG-Dimethyl-L-arginine => L-Citrulline + Dimethylamine; tissue liver; rate law Michaelis-Menten; pH 7.1, 37 °C; concentration(NG,NG-Dimethyl-L-arginine) 0 to 0.0006 M, Vmax 2.083e-10 mol s^-1 g^-1, Km(NG,NG-Dimethyl-L-arginine) 5.98e-05 M, concentration(unknown compound) 75 mg/ml
  - H2O + NG,NG-Dimethyl-L-arginine => Dimethylamine + L-Citrulline; tissue liver; inhibited by S-Nitrosocysteine; concentration(S-Nitrosocysteine) 0 to 0.001 M, concentration(NG,NG-Dimethyl-L-arginine) 0.0001 M, concentration(Enzyme) 100 mg/ml, IC50(S-Nitrosocysteine) 0.0007 M